6-endo-Hydroxycineole (cpd01984) in ModelSEED biochemistry

formula C10H18O2, charge 0, mass 170.0; SMILES CC12CCC(C(O)C1)C(C)(C)O2; InChIKey WHIKIYRWRMRQNK-UHFFFAOYSA-N

Synonyms: 2-endo-Hydroxy-1,8-cineole

KEGG C03092; MetaCyc CPD-791

Formed in:
- 1,8-Cineol <=> 6-endo-Hydroxycineole (rxn15787)
- O2 + 2 H+ + 1,8-Cineol => H2O + 6-endo-Hydroxycineole (rxn23932)
- NADPH + O2 + H+ + 1,8-Cineol => H2O + NADP + 6-endo-Hydroxycineole (rxn39921, EC 1.14.13.156)
- O2 + 1,8-Cineol + Donor-H2 <=> H2O + 6-endo-Hydroxycineole + Acceptor (rxn40812)
Consumed in:
- NAD + 6-endo-Hydroxycineole <=> NADH + H+ + 6-Oxocineole (rxn02147, EC 1.1.1.241)